PRE7 (SGD:S000000137)
Organism: Saccharomyces cerevisiae S288C
Type: Gene Ontology causal activity model

Annotated activities:
- PRE7 has no recorded molecular function [no data found: GO_REF:0000015]
- PRE7 acts in proteasomal ubiquitin-independent protein catabolic process [direct assay: PMID 19162040]
- PRE7 acts in proteasome-mediated ubiquitin-dependent protein catabolic process [direct assay: PMID 11545745]
Other statements:
- PRE7 (located in cytosol) [high throughput direct assay: PMID 26928762]
- PRE7 (located in nucleus) [high throughput direct assay: PMID 26928762]
- PRE7 (part of proteasome core complex, beta-subunit complex) [direct assay: PMID 9087403]